Reactions with no subsystem in Corynebacterium tuberculostearicum (part 2 of 4)
Subsystem of Corynebacterium tuberculostearicum strain DSM 44922 (BioModels MODEL2407310001), a genome-scale metabolic model of Corynebacterium tuberculostearicum. It holds 604 reactions and 250 genes.

- 4-Imidazolone-5-propanoate + O2 + H2O + Reduced electron acceptor → 4-oxoglutaramate + Ammonium + Formate + Oxidized electron acceptor in the cytosol. RXN-7593, spontaneous (no gene).
- Heme O C49H56FeN4O5 + 2 Reduced electron acceptor + H2O → Heme A C49H55FeN4O6 + 2 Oxidized electron acceptor in the cytosol. heme A synthase (EC 1.17.99.9), encoded by WP_179386529.1.
- Hydrogen sulfide + 2 O2 → 2 H+ + Sulfate in the cytosol. Hydrogen sulfide oxidation, spontaneous (no gene).
- ATP + GTP + H2O + Sulfate → Adenosine 5'-phosphosulfate + GDP + Phosphate + Diphosphate in the cytosol. Sulfate adenyltransferase (EC 2.7.7.4), encoded by WP_179387062.1.
- Adenosine 5'-phosphosulfate + Reduced thioredoxin → AMP + 2 H+ + Sulfite + Oxidized thioredoxin in the cytosol. Adenosine 5'-phosphosulfate reductase; (EC 1.8.4.10), encoded by WP_005325956.1 or I6I74_RS05175 [WP_005326021_1] or WP_179387063.1.
- 6 Reduced ferredoxin + 8 H+ + Sulfite → 6 Oxidized ferredoxin + 3 H2O + Hydrogen sulfide in the cytosol. MNXR84814, encoded by WP_179387503.1.
- 2-Oxoglutarate + Coenzyme A + 2 Oxidized ferredoxin → CO2 + 2 Reduced ferredoxin + H+ + Succinyl-CoA in the cytosol. MNXR84838, encoded by I6I74_RS09760 [WP_179386331_1].
- Reduced ferredoxin + H+ + Nicotinamide adenine dinucleotide phosphate → Oxidized ferredoxin + Nicotinamide adenine dinucleotide phosphate - reduced in the cytosol. R01195, encoded by WP_179387029.1.
- 2-C-methyl-D-erythritol 2,4-cyclodiphosphate + 2 Reduced ferredoxin → 2 Oxidized ferredoxin + H2O + Hmbpp c in the cytosol. HMEDS, encoded by WP_179386645.1.
- Hmbpp c + Nicotinamide adenine dinucleotide - reduced → 2 H+ + H2O + Isopentenyl diphosphate + Nicotinamide adenine dinucleotide in the cytosol. HMEDR, encoded by WP_005323586.1.
- Farnesyl diphosphate + 7 Isopentenyl diphosphate + H+ → (E,E,E,E,E,E,E,Z,Z) Decaprenyl diphosphate + 7 Diphosphate in the cytosol. DCPDPS, no gene assigned.
- (E,E,E,E,E,E,E,Z,Z) Decaprenyl diphosphate + Isopentenyl diphosphate → H+ + Diphosphate + Undecaprenyl diphosphate in the cytosol. UDPDPS2, encoded by WP_005326452.1.
- H2O + Undecaprenyl diphosphate → Phosphate + Undecaprenyl phosphate + H+ in the cytosol. Undecaprenyl-diphosphatase, encoded by WP_005329655.1.
- Undecaprenyl phosphate + UDP-N-acetylmuramoyl-L-alanyl-D-glutamyl-meso-2,6-diaminopimeloyl-D-alanyl-D-alanine → Undecaprenyl-diphospho-N-acetylmuramoyl-L-alanyl-D-glutamyl-meso-2,6-diaminopimeloyl-D-alanyl-D-alanine + UMP in the cytosol. Phospho-N-acetylmuramoyl-pentapeptide-transferase (meso-2,6-diaminopimelate) (EC 2.7.8.13), encoded by I6I74_RS01380 [WP_179386723_1].
- Undecaprenyl diphosphate + H2O → di-trans,octa-cis-undecaprenyl phosphate + Phosphate + H+ in the cytosol. undecaprenyl-diphosphate phosphatase (EC 3.6.1.27), encoded by WP_005329655.1.
- Undecaprenyl diphosphate + 1,4-Dihydroxy-2-naphthoate + H+ → demethylmenaquinol-11 + Diphosphate + CO2 in the cytosol. 1,4-dihydroxy-2-naphthoate polyprenyltransferase (EC 2.5.1.74), encoded by WP_179387348.1.
- demethylmenaquinol-11 + S-Adenosyl-L-methionine → menaquinol-11 + S-Adenosyl-L-homocysteine + H+ in the cytosol. demethylmenaquinone methyltransferase (EC 2.1.1.163), encoded by WP_005322922.1.
- S-Adenosyl-L-methionine + Cytosine ⇌ 5-Methylcytosine + S-Adenosyl-L-homocysteine + H+ in the cytosol. Cytosine 5 methyltransferase (EC 2.1.1.37), no gene assigned.
- Geranylgeranyl diphosphate + 7 Isopentenyl diphosphate → 7 Diphosphate + Undecaprenyl diphosphate in the cytosol. IPDPUDCT, encoded by WP_005326452.1.
- All trans Decaprenyl diphosphate + Isopentenyl diphosphate → Diphosphate + Undecaprenyl diphosphate in the cytosol. Undecaprenyl-diphosphate synthase, encoded by WP_005326452.1.
- 3-Methylbutanoic acid + Succinyl-CoA ⇌ Isovaleryl-CoA + Succinate in the cytosol. 3-oxoacid CoA-transferase (Succinyl-CoA: 3-methylbutanoate), no gene assigned.
- 4-Methyl-2-oxopentanoate + Coenzyme A + Nicotinamide adenine dinucleotide ⇌ CO2 + Isovaleryl-CoA + Nicotinamide adenine dinucleotide - reduced in the cytosol. 2-oxoisovalerate dehydrogenase (acylating; 4-methyl-2-oxopentaoate) (EC 1.2.1.25), no gene assigned.
- Propanoyl-CoA + Succinate → Propionate (n-C3:0) + Succinyl-CoA in the cytosol. Propanoyl-CoA: succinate CoA-transferase (EC 2.8.3.1), encoded by WP_179386945.1.
- ADP + Propanoyl phosphate ⇌ ATP + Propionate (n-C3:0) in the cytosol. Propionate kinase (EC 2.7.2.15), encoded by WP_179386966.1.
- H+ + Sulfite ⇌ hydrogensulfite in the cytosol. RXN-8315, spontaneous (no gene).
- Gly-Phe + H2O ⇌ Glycine + L-Phenylalanine in the cytosol. Gly-Phe aminopeptidase, encoded by WP_179386559.1.
- Gly-Tyr + H2O ⇌ Glycine + L-Tyrosine in the cytosol. Gly-Try aminopeptidase, encoded by WP_179386559.1.
- L-Methionine ⇌ D-Methionine in the cytosol. METRR, no gene assigned.
- L-Homocysteine + 5 Methyltetrahydropteroyltri L glutamate C25H36N8O12 ⇌ Tetrahydropteroyltri L glutamate C24H34N8O12 + L-Methionine in the cytosol. MS_1, no gene assigned.
- Seleno-L-homocysteine + 5 Methyltetrahydropteroyltri L glutamate C25H36N8O12 ⇌ Selenomethionine + Tetrahydropteroyltri L glutamate C24H34N8O12 in the cytosol. 5-methyltetrahydropteroyltriglutamate-- homocysteine S-methyltransferase (EC 2.1.1.14), encoded by WP_179387197.1.
- 5-amino-1-(5-phospho-D-ribosyl)imidazole + ATP + Bicarbonate → 5-phosphoribosyl-5-carboxyaminoimidazole + ADP + Phosphate + H+ in the cytosol. Phosphoribosylaminoimidazole carboxylase (EC 6.3.4.18), encoded by WP_179387467.1.
- 5,10-methylenetetrahydrofolate + DUMP → DTMP + 7,8-dihydrofolate in the cytosol. thymidylate synthase (EC 2.1.1.45), encoded by WP_179386214.1.
- 7,8-dihydrofolate + Nicotinamide adenine dinucleotide phosphate - reduced + H+ → 2-demethylmenaquinol + Nicotinamide adenine dinucleotide phosphate in the cytosol. dihydrofolate reductase (EC 1.5.1.3), encoded by WP_179386213.1.
- 7,8-dihydrofolate + Nicotinamide adenine dinucleotide phosphate → Folate + Nicotinamide adenine dinucleotide phosphate - reduced + H+ in the cytosol. dihydrofolate reductase (EC 1.5.1.3), encoded by WP_179386213.1.
- O-ureido-L-homoserine + L-Aspartate + ATP → canavaninosuccinate + AMP + Diphosphate + H+ in the cytosol. argininosuccinate synthase (EC 6.3.4.5), encoded by WP_179386460.1.
- H2O + Leucylleucine ⇌ 2 L-Leucine in the cytosol. Hydrolysis of Leucylleucine in the small intestine for cellular uptake (EC 3.4.13), encoded by WP_179386738.1.
- H2O + L-Threonine O-3-phosphate ⇌ Phosphate + L-Threonine in the cytosol. Phospho-threonine phosphatase, no gene assigned.
- L-Threonine + Bicarbonate + ATP → (L-threonylcarbamoyl)adenylate + Diphosphate + H2O in the cytosol. L-threonylcarbamoyladenylate synthase (EC 2.7.7.87), encoded by WP_179386377.1.
- L-Threonine → (2Z)-2-aminobut-2-enoate + H2O + H+ in the cytosol. threonine ammonia-lyase, encoded by WP_179386701.1.
- (2Z)-2-aminobut-2-enoate → 2-iminobutanoate in the cytosol. RXN-15121 (EC 2.4.1.18), spontaneous (no gene).
- 2-iminobutanoate + H2O + H+ → 2-Oxobutanoate + Ammonium in the cytosol. RXN-15123 (EC 3.5.99.10), spontaneous (no gene).
- L-Lactate + Ubiquinone-8 → Pyruvate + Ubiquinol-8 in the cytosol. L-Lactate dehydrogenase (ubiquinone) (EC 1.1.2.3), encoded by WP_005327612.1 and WP_179386361.1 and WP_179386362.1.
- L-Aspartate 4-semialdehyde + Pyruvate → 2,3-Dihydrodipicolinate + 2 H2O + H+ in the cytosol. Dihydrodipicolinate synthase, encoded by WP_179386626.1.
- 2,3-Dihydrodipicolinate + H+ + Nicotinamide adenine dinucleotide phosphate - reduced → Nicotinamide adenine dinucleotide phosphate + 2,3,4,5-Tetrahydrodipicolinate in the cytosol. Dihydrodipicolinate reductase (NADPH) (EC 1.3.1.26), encoded by WP_005325148.1.
- 2 H+ + 2,3,4,5-Tetrahydrodipicolinate + H2O ⇌ L-α-amino-ε-keto-pimelate in the cytosol. RXN-4821 (EC 3.5.99.-), spontaneous (no gene).
- Coenzyme A + Nicotinamide adenine dinucleotide + Pyruvate → Acetyl-CoA + CO2 + Nicotinamide adenine dinucleotide - reduced in the cytosol. Pyruvate dehydrogenase (EC 1.2.1.51, 1.2.4.1, 1.8.1.4, 2.3.1.12), encoded by (WP_179386742.1 and WP_179386772.1) or (WP_005327177.1 and WP_179386742.1 and WP_179386772.1).
- Acetyl-CoA + Propanoyl-CoA ⇌ 3-Ocopentanoyl-CoA + Coenzyme A in the cytosol. Acetyl-CoA C-acyltransferase (3-oxovaleryl-CoA), no gene assigned.
- 3-Ocopentanoyl-CoA + H+ + Nicotinamide adenine dinucleotide - reduced ⇌ 3-Hydroxypentoyl-CoA + Nicotinamide adenine dinucleotide in the cytosol. 3-hydroxyacyl-CoA dehydrogenase (3-hydroxyacyl-CoA dehydrogenase (3-oxovaleryl-CoA)), no gene assigned.
- 3-Hydroxypentoyl-CoA ⇌ H2O + Pent-2-enoyl-CoA in the cytosol. 3-hydroxyacyl-CoA dehydratase (3-hydroxypentanoyl-CoA), no gene assigned.
- Flavin adenine dinucleotide oxidized + Pentanoyl-CoA ⇌ Flavin adenine dinucleotide reduced + Pent-2-enoyl-CoA in the cytosol. Acyl-CoA dehydrogenase (pentanoyl-CoA), no gene assigned.
- H+ + Lipoamide + Pyruvate → S-Acetyldihydrolipoamide + CO2 in the cytosol. Pyruvate dehydrogenase (lipoamide) (EC 1.2.4.1), encoded by (WP_179386742.1 and WP_179386772.1) or (WP_005327177.1 and WP_179386742.1 and WP_179386772.1).
- H2O + Pyruvate + Ubiquinone-8 → Acetate + CO2 + Ubiquinol-8 in the cytosol. Pyruvate oxidase, encoded by WP_179386960.1.
- L-Lactate + Menaquinone 8 → Menaquinol 8 + Pyruvate in the cytosol. L-Lactate dehydrogenase (menaquinone) (EC 1.1.2.3), encoded by WP_005327612.1 and WP_179386361.1 and WP_179386362.1.
- L-Lactate + Menaquinone 7 → Menaquinol 7 C46H66O2 + Pyruvate in the cytosol. Lactate-quinone oxidoreductase, encoded by WP_005325195.1.
- Formaldehyde + Mycothiol (reduced) → S-(hydroxymethyl)mycothiol in the cytosol. RXN-6581, spontaneous (no gene).
- S-(hydroxymethyl)mycothiol + Nicotinamide adenine dinucleotide → S-formylmycothiol + Nicotinamide adenine dinucleotide - reduced + H+ in the cytosol. S-(hydroxymethyl)mycothiol dehydrogenase (EC 1.1.1.306), encoded by WP_179387306.1.
- Dihydrolipoamide + Nicotinamide adenine dinucleotide → H+ + Lipoamide + Nicotinamide adenine dinucleotide - reduced in the cytosol. Pyruvate dehydrogenase (dihydrolipoamide dehydrogenase) reversible (EC 1.8.1.4), encoded by WP_005327177.1.
- 1,5-Diaminopentane + 2-Oxoglutarate → L-Glutamate + H2O + H+ + Piperideine in the cytosol. Cadaverine aminotranferase, no gene assigned.
- 2 H2O + Nicotinamide adenine dinucleotide + Piperideine → 5-Aminopentanoate + H+ + Nicotinamide adenine dinucleotide - reduced in the cytosol. Piperideine dehydrogenase (EC 1.5.1), no gene assigned.
- 2-Oxoglutarate + Glutarate + O2 → (S)-2-Hydroxyglutarate + CO2 + Succinate in the cytosol. Glutarate hydroxylase, no gene assigned.
- 2-Oxoglutarate + H+ → CO2 + Succinic semialdehyde in the cytosol. 2 oxoglutarate decarboxylase (EC 4.1.1.71), encoded by I6I74_RS09760 [WP_179386331_1] or WP_179387355.1.
- Coenzyme A + H2O → 2 H+ + Pantetheine 4'-phosphate + Adenosine 3',5'-bisphosphate in the cytosol. Acyl Carrier Protein Synthase (EC 3.6.1.-), encoded by WP_179387293.1.
- H2O + Adenosine 3',5'-bisphosphate → AMP + Phosphate in the cytosol. 3',5'-bisphosphate nucleotidase (EC 3.1.3.7, 3.1.3.97), encoded by WP_179386215.1 or WP_179387545.1.
- ADPribose + H2O → AMP + 2 H+ + Alpha-D-Ribose 5-phosphate in the cytosol. ADPribose diphosphatase (EC 3.6.1.13), encoded by xerD [WP_005324666_1] or WP_179386337.1 or WP_179386751.1.
- ATP + Alpha-D-Ribose 5-phosphate ⇌ AMP + H+ + 5-Phospho-alpha-D-ribose 1-diphosphate in the cytosol. Phosphoribosylpyrophosphate synthetase (EC 2.7.6.1), encoded by WP_005323655.1.
- 5-Phospho-alpha-D-ribose 1-diphosphate + trans,octacis-decaprenyl phosphate + H+ ⇌ trans,octacis-decaprenylphospho-β-D-ribofuranose 5-phosphate + Diphosphate in the cytosol. decaprenyl-phosphate phosphoribosyltransferase (EC 2.4.2.45), encoded by WP_005325409.1.
- H2O + Alpha-D-Ribose 5-phosphate → Phosphate + D-Ribose in the cytosol. Ribose 5-phosphate phosphatase, encoded by WP_005324369.1 or WP_005327047.1 or I6I74_RS11150 [WP_179387565_1].
- ATP + D-Ribose → ADP + Alpha-D-Ribose 5-phosphate + H+ in the cytosol. Ribokinase (EC 2.7.1.15), encoded by WP_179387469.1.
- Alpha-D-Ribose 5-phosphate ⇌ D-Ribulose 5-phosphate in the cytosol. Ribose-5-phosphate isomerase (EC 5.3.1.6), encoded by I6I74_RS02720 [WP_005327249_1].
- D-Ribulose 5-phosphate → D-ribose 5-phosphate in the cytosol. ribose-5-phosphate isomerase (EC 5.3.1.6), encoded by I6I74_RS02720 [WP_005327249_1].
- D-Ribulose 5-phosphate + ATP → H+ + 5-Phospho-alpha-D-ribose 1-diphosphate + AMP in the cytosol. ribose-phosphate diphosphokinase (EC 2.7.6.1), encoded by WP_005323655.1.
- Alpha-D-Ribose 5-phosphate + D-Xylulose 5-phosphate ⇌ Glyceraldehyde 3-phosphate + Sedoheptulose 7-phosphate in the cytosol. Transketolase (EC 2.2.1.1), encoded by WP_005324848.1.
- O-Acetyl-L-serine + Reduced thioredoxin + Thiosulfate → Acetate + L-Cysteine + 2 H+ + Sulfite + Oxidized thioredoxin in the cytosol. Cysteine synthase  Thiosulfate (EC 2.5.1.47, 2.5.1.49, 4.2.99.8), no gene assigned.
- D-Alanyl-D-alanine + H2O → 2 D-Alanine in the cytosol. D-alanine-D-alanine dipeptidase (EC 3.4.13.22), encoded by WP_005326771.1.
- Acetol cytosol + H+ + Nicotinamide adenine dinucleotide phosphate - reduced → (S)-Propane-1,2-diol + Nicotinamide adenine dinucleotide phosphate in the cytosol. Aldose reductase (acetol), no gene assigned.
- H2O + Thiamin → 4-Amino-5-hydroxymethyl-2-methylpyrimidine + 4-Methyl-5-(2-hydroxyethyl)-thiazole + H+ in the cytosol. Aminopyrimidine aminohydrolase, no gene assigned.
- Gly pro L + H2O → Glycine + L-Proline in the cytosol. Aminopeptidase, encoded by WP_179386559.1.
- H2O + Lysine-glutamine-glycine tripeptide → L-Glutamate + Glycine + L-Lysine in the cytosol. Aminopeptidase, encoded by WP_179386559.1.
- ATP + (R)-3-Hydroxybutanoate + 2 L-Lysine + 2 Nicotinamide adenine dinucleotide phosphate + 3.5 O2 + Octanoyl-CoA (n-C8:0CoA) + Salicylate + L-Serine → ADP + Carboxymycobactin T (R=8 carbon, final carbon is carboxyl group) + CO2 + Coenzyme A + 5 H2O + 2 H+ + 2 Nicotinamide adenine dinucleotide phosphate - reduced + Phosphate in the cytosol. MCBTS3, encoded by WP_179387005.1 and WP_179387186.1.
- Glycine-glycine-glutamine tripeptide + H2O → L-Glutamine + 2 Glycine in the cytosol. Aminopeptidase, encoded by WP_179386559.1.
- H2O + Serine-glutamine-glycine tripeptide → L-Glutamate + Glycine + L-Serine in the cytosol. Aminopeptidase, encoded by WP_179386559.1.
- AMP + H2O → Adenine + Alpha-D-Ribose 5-phosphate in the cytosol. AMP nucleosidase (EC 3.2.2.4), encoded by WP_179387228.1.
- L alaninylhistidine + H2O → L-Alanine + L-Histidine in the cytosol. Aminopeptidase  Ala His, encoded by WP_179386738.1.
- L alaninylleucine + H2O → L-Alanine + L-Leucine in the cytosol. Aminopeptidase  Ala Leu, encoded by WP_179386738.1.
- L alaninylthreonine + H2O → L-Alanine + L-Threonine in the cytosol. Aminopeptidase  Ala Thr, encoded by WP_179386738.1.
- L alaninyltryptophan + H2O → L-Alanine + L-Tryptophan in the cytosol. Aminopeptidase  Ala Trp, encoded by WP_179386738.1.
- L glycinylglutamine + H2O → L-Glutamine + Glycine in the cytosol. Aminopeptidase  Gly Gln, encoded by WP_179386738.1.
- L glycinylglutamate + H2O → L-Glutamate + Glycine in the cytosol. Aminopeptidase  Gly Glu, encoded by WP_179386738.1.
- L Glycinylmethionine + H2O → Glycine + L-Methionine in the cytosol. Aminopeptidase  Gly Met, encoded by WP_179386738.1.
- L glycinylserine + H2O → Glycine + L-Serine in the cytosol. Aminopeptidase  Gly Ser, encoded by WP_179386738.1.
- H2O + L histidinylglycine → Glycine + L-Histidine in the cytosol. Aminopeptidase  His Gly, encoded by WP_179386738.1.
- H2O + L histidinylhistidine → 2 L-Histidine in the cytosol. Aminopeptidase  His His, encoded by WP_179386738.1.
- H2O + L-Prolinylglycine → Glycine + L-Proline in the cytosol. Aminopeptidase (pro-gly), encoded by WP_179386738.1.
- L-2-Amino-3-oxobutanoate + H+ → Aminoacetone + CO2 in the cytosol. L-2-amino-3-oxobutanoate decarboxylation (spontaneous) (EC 1.1.1.381), spontaneous (no gene).
- 2 ATP + H+ → P1,P4-Bis(5'-adenosyl) tetraphosphate + Diphosphate in the cytosol. Ap4A synthetase (EC 2.7.7), encoded by WP_179386984.1.
- ATP + H2O + H+ → ITP + Ammonium in the cytosol. ATP amine hydrolysis (spontaneous) (EC 3.5.4.17, 3.5.4.18), spontaneous (no gene).
- AMP + ITP ⇌ ADP + IDP in the cytosol. Adentylate kinase (ITP), no gene assigned.
- Oxaloacetate + ITP ⇌ CO2 + Phosphoenolpyruvate + IDP in the cytosol. phosphoenolpyruvate carboxykinase (GTP) (EC 4.1.1.32), encoded by trmB [WP_179387083_1].
- Dihydroxyacetone + Phosphoenolpyruvate → Dihydroxyacetone phosphate + Pyruvate in the cytosol. Dihydroxyacetone phosphotransferase (EC 2.7.1.121), encoded by WP_179387199.1 or (WP_005325102.1 and WP_179386612.1).
- Dihydroxyacetone phosphate + H2O → Dihydroxyacetone + Phosphate in the cytosol. Alkaline phosphatase (EC 3.1.3.1, 3.1.3.2), encoded by WP_179386680.1 or WP_179387198.1 or I6I74_RS11150 [WP_179387565_1].
- 2 Hydrogen peroxide → 2 H2O + O2 in the periplasm. Catalase  periplasm, encoded by WP_005327112.1.
- Iron(III) chelated carboxymycobactin T (R=8 carbon, final carbon is carboxyl group) → Carboxymycobactin T (R=8 carbon, final carbon is carboxyl group) + Iron (Fe3+) in the cytosol. CMCBTFU, encoded by WP_179387189.1 and WP_179387190.1 and WP_179387377.1.
- Creatine cytosol + H2O → Sarcosine + Urea in the cytosol. Creatinase, no gene assigned.
- 2 Ferrocytochrome c C42H53FeN8O6S2 + 0.5 O2 → 2 Ferricytochrome c C42H52FeN8O6S2 + H2O in the cytosol. CYO1b, encoded by WP_005324460.1 and WP_179386531.1 and ctaF [WP_179386734_1] and nrdF [WP_179386926_1].
- 4-aminobenzoate-glutamate + H2O + H+ ⇌ 4-Aminobenzoate + D-Glutamate in the cytosol. DACL, no gene assigned.
- 2 Amino 4 hydroxy 6 hydroxymethyl 7 8 dihydropteridine diphosphate + 4-Aminobenzoate → Dihydropteroate + Diphosphate in the cytosol. Dihydropteroate synthase (EC 2.5.1.15), encoded by WP_179386996.1 or WP_179387555.1.
- 1,2-Diacyl-sn-glycerol (ditetradecanoyl, n-C14:0) + ATP → ADP + H+ + 1,2-ditetradecanoyl-sn-glycerol 3-phosphate in the cytosol. Diacylglycerol kinase (n-C14:0), encoded by WP_179387593.1.
- 1,2-Diacyl-sn-glycerol (ditetradec-7-enoyl, n-C14:1) + ATP → ADP + 1,2-ditetradec-7-enoyl-sn-glycerol 3-phosphate in the cytosol. Diacylglycerol kinase (n-C14:1), encoded by WP_179387593.1.
- CTP + 1,2-ditetradec-7-enoyl-sn-glycerol 3-phosphate → CDP-1,2-ditetradec-7-enoylglycerol + Diphosphate in the cytosol. CDP-diacylglycerol synthetase (n-C14:1) (EC 2.7.7.41), no gene assigned.
- CDP-1,2-ditetradec-7-enoylglycerol + Glycerol 3-phosphate → CMP + Phosphatidylglycerophosphate (ditetradec-7-enoyl, n-C14:1) + H+ in the cytosol. Phosphatidylglycerol synthase (n-C14:1), no gene assigned.
- H2O + Phosphatidylglycerophosphate (ditetradec-7-enoyl, n-C14:1) → Phosphatidylglycerol (ditetradec-7-enoyl, n-C14:1) + Phosphate in the cytosol. Phosphatidylglycerol phosphate phosphatase (n-C14:1), no gene assigned.
- 1,2-Diacyl-sn-glycerol (dihexadecanoyl, n-C16:0) + ATP → ADP + H+ + 1,2-dihexadecanoyl-sn-glycerol 3-phosphate in the cytosol. Diacylglycerol kinase (n-C16:0) (EC 2.7.1.107), encoded by WP_179387593.1.
- CTP + H+ + 1,2-dihexadecanoyl-sn-glycerol 3-phosphate → CDP-1,2-dihexadecanoylglycerol + Diphosphate in the cytosol. CDP-diacylglycerol synthetase (n-C16:0) (EC 2.7.7.41), encoded by WP_005325169.1 or WP_179386650.1.
- CDP-1,2-dihexadecanoylglycerol + Glycerol 3-phosphate → CMP + H+ + Phosphatidylglycerophosphate (dihexadecanoyl, n-C16:0) in the cytosol. Phosphatidylglycerol synthase (n-C16:0) (EC 2.7.8.5), encoded by WP_179386624.1.
- H2O + Phosphatidylglycerophosphate (dihexadecanoyl, n-C16:0) → Phosphatidylglycerol (dihexadecanoyl, n-C16:0) + Phosphate in the cytosol. Phosphatidylglycerol phosphate phosphatase (n-C16:0) (EC 3.1.3.27), encoded by WP_179387587.1.
- 1,2-Diacyl-sn-glycerol (dioctadecanoyl, n-C18:0) + ATP → ADP + H+ + 1,2-dioctadecanoyl-sn-glycerol 3-phosphate in the cytosol. Diacylglycerol kinase (n-C18:0), encoded by WP_179387593.1.
- 1,2-Diacyl-sn-glycerol (dioctadec-11-enoyl, n-C18:1) + ATP → ADP + 1,2-dioctadec-11-enoyl-sn-glycerol 3-phosphate in the cytosol. Diacylglycerol kinase (n-C18:1), encoded by WP_179387593.1.
- CTP + 1,2-dioctadec-11-enoyl-sn-glycerol 3-phosphate → CDP-1,2-dioctadec-11-enoylglycerol + Diphosphate in the cytosol. CDP-diacylglycerol synthetase (n-C18:1) (EC 2.7.7.41), encoded by WP_005325169.1.
- CDP-1,2-dioctadec-11-enoylglycerol + Glycerol 3-phosphate → CMP + Phosphatidylglycerophosphate (dioctadec-11-enoyl, n-C18:1) + H+ in the cytosol. Phosphatidylglycerol synthase (n-C18:1) (EC 2.7.8.5), no gene assigned.
- H2O + Phosphatidylglycerophosphate (dioctadec-11-enoyl, n-C18:1) → Phosphatidylglycerol (dioctadec-11-enoyl, n-C18:1) + Phosphate in the cytosol. Phosphatidylglycerol phosphate phosphatase (n-C18:1) (EC 3.1.3.27), no gene assigned.
- Dihydroneopterin → 2 Amino 4 hydroxy 6 hydroxymethyl 7 8 dihydropteridine + Glycolaldehyde in the cytosol. Dihydroneopterin aldolase, encoded by WP_179386995.1.
- 2 Amino 4 hydroxy 6 hydroxymethyl 7 8 dihydropteridine + ATP → 2 Amino 4 hydroxy 6 hydroxymethyl 7 8 dihydropteridine diphosphate + AMP + H+ in the cytosol. 2-amino-4-hydroxy-6-hydroxymethyldihydropteridine diphosphokinase, encoded by WP_179386994.1.
- (S)-Dihydroorotate + Ubiquinone-8 → Orotate + Ubiquinol-8 in the cytosol. Dihydoorotic acid dehydrogenase (quinone8), encoded by WP_005329660.1.
- (S)-Dihydroorotate + O2 → Hydrogen peroxide + Orotate in the cytosol. Dihydoorotic acid dehydrogenase  irreversible (EC 1.3.99.11), encoded by WP_005329660.1.
- 2 S-Adenosyl-L-methionine + Dethiobiotin + Sulfur → Biotin + 2 5'-Deoxyadenosine + 2 L-Methionine in the cytosol. DTBTST, encoded by WP_179387222.1.
- D-Fructose 1-phosphate + H2O → D-Fructose + Phosphate in the cytosol. D-fructose 1-phosphate phosphatase, encoded by WP_005327047.1 or I6I74_RS11150 [WP_179387565_1].
- Decanoyl-CoA (n-C10:0CoA) + H2O → Coenzyme A + Decanoate (n-C10:0) + H+ in the cytosol. Fatty-acid-CoA thioesterase (decanoate) (EC 3.1.2.2), no gene assigned.
- Decanoate (n-C10:0) + 3 H+ + Malonyl CoA + 2 Nicotinamide adenine dinucleotide phosphate - reduced → CO2 + Coenzyme A + Dodecanoate (n-C12:0) + H2O + 2 Nicotinamide adenine dinucleotide phosphate in the cytosol. Fatty acid synthase  n C120 (EC 2.3.1.85), no gene assigned.
- 2-Acyl-sn-glycero-3-phosphoethanolamine (n-C12:0) + ATP + Dodecanoate (n-C12:0) → AMP + Phosphatidylethanolamine (didodecanoyl, n-C12:0) + Diphosphate in the cytosol. 2-acyl-glycerophospho-ethanolamine acyltransferase (n-C12:0), no gene assigned.
- Dodecanoate (n-C12:0) + 3 H+ + Malonyl CoA + 2 Nicotinamide adenine dinucleotide phosphate - reduced → CO2 + Coenzyme A + H2O + 2 Nicotinamide adenine dinucleotide phosphate + Tetradecanoate (n-C14:0) in the cytosol. Fatty acid synthase  n C140 (EC 2.3.1.85), no gene assigned.
- ATP + Coenzyme A + Dodecanoate (n-C12:0) → AMP + Dodecanoyl-CoA (n-C12:0CoA) + Diphosphate in the cytosol. Long-Chain-Fatty-Acid Coenzyme A Ligase, encoded by WP_179387323.1.
- Dodecanoyl-CoA (n-C12:0CoA) + H2O → Coenzyme A + Dodecanoate (n-C12:0) + H+ in the cytosol. Fatty-acid-CoA thioesterase (dodecanoate) (EC 3.1.2.2), no gene assigned.
- ATP + Coenzyme A + Linoleic acid (all cis C18:2) n-6 → AMP + Linoleic coenzyme A + Diphosphate in the cytosol. Linoleic acid:CoA ligase (AMP-forming) (EC 6.2.1.3), encoded by WP_179387323.1.
- Reduced FMN + O2 + Taurine → Aminoacetaldehyde + FMN + H2O + Sulfite + H+ in the cytosol. FMNH2 dependent monooxygenase, no gene assigned.
- Iron (Fe3+) + Pyoverdine P putida specific ⇌ Ferrypyoverdine P putida KT2440 specific in the extracellular space. Ferripyoverdine complex formation  P putida KT2440 specific, spontaneous (no gene).
- Iron(II) mycobactin T ⇌ Fe2+ + Mycobactin T in the cytosol. FETRANS, no gene assigned.
- Fe2+ + O2 → Iron (Fe3+) + Superoxide anion in the cytosol. RXN-12541, spontaneous (no gene).
- 2 H+ + 2 Superoxide anion → Hydrogen peroxide + O2 in the cytosol. Superoxide dismutase (EC 1.15.1.1), encoded by WP_179387156.1.
- Hydrogen peroxide + Fe2+ → hydroxyl radical + Iron (Fe3+) + OH- in the cytosol. RXN-12540, spontaneous (no gene).
- GTP + 2 hydroxyl radical → 8-oxo-GTP + H2O in the cytosol. RXN-11409, spontaneous (no gene).
- DGTP + 2 hydroxyl radical → 8-oxo-dGTP + H2O in the cytosol. RXN-11410, spontaneous (no gene).
- CTP + 2 hydroxyl radical → 5-hydroxy-CTP + H2O in the cytosol. RXN0-7080, spontaneous (no gene).
- DATP + 2 hydroxyl radical → 2-hydroxy-dATP + H2O in the cytosol. RXN-14290, spontaneous (no gene).
- ATP + D-Fructose 1-phosphate → ADP + D-Fructose 1,6-bisphosphate + H+ in the cytosol. Fructose-1-phosphate kinase (EC 2.7.1.56), encoded by WP_005325099.1.
- D-Fructose 1,6-bisphosphate + H2O → D-Fructose 6-phosphate + Phosphate in the cytosol. Fructose-bisphosphatase (EC 3.1.3.11), encoded by WP_005327047.1 or WP_179386215.1 or WP_179386294.1 or WP_179387545.1.
- D-Fructose 6-phosphate + H2O → D-Fructose + Phosphate in the cytosol. D-fructose 6-phosphate phosphatase, encoded by WP_005327047.1 or I6I74_RS11150 [WP_179387565_1].
- D-Glucose 6-phosphate ⇌ D-Fructose 6-phosphate in the cytosol. Glucose-6-phosphate isomerase (EC 5.3.1.9), encoded by WP_179386218.1.
- ATP + D-Fructose 6-phosphate → H+ + ADP + D-Fructose 1,6-bisphosphate in the cytosol. Phosphofructokinase (EC 2.7.1.11), encoded by WP_005323342.1.
- L-Glutamate 5-phosphate + H+ + Nicotinamide adenine dinucleotide - reduced → L-Glutamate 5-semialdehyde + Nicotinamide adenine dinucleotide + Phosphate in the cytosol. Glutamate 5 semialdehyde dehydrogenase (EC 1.2.1.41), encoded by WP_179386871.1.
- D-Glucose 6-phosphate + Nicotinamide adenine dinucleotide phosphate ⇌ 6-phospho-D-glucono-1,5-lactone + H+ + Nicotinamide adenine dinucleotide phosphate - reduced in the cytosol. Glucose 6-phosphate dehydrogenase (EC 1.1.1.363, 1.1.1.49), encoded by WP_005328410.1.
- D-Glucose 6-phosphate + H2O → D-Glucose + Phosphate in the cytosol. Glucose-6-phosphate phosphatase (EC 3.1.3.58, 3.1.3.9), encoded by WP_179386598.1.
- D-Mannose ⇌ D-Glucose in the cytosol. Manose epimerase, no gene assigned.
- 4 ADPglucose → 4 ADP + Glycogen 4 units linear glucan + 4 H+ in the cytosol. Glycogen synthase  ADPGlc   4 units, no gene assigned.
- Glycogen 4 units linear glucan + 4 Phosphate → 4 D-Glucose 1-phosphate in the cytosol. Glycogen phosphorylase  4 units, no gene assigned.
- D-Glucose 1-phosphate + H2O → D-Glucose + Phosphate in the cytosol. Glucose-1-phosphatase (EC 3.1.3.10), encoded by WP_005327047.1.
- Glycylglycine + H2O → 2 Glycine in the cytosol. Hydrolysis of glycylycine for uptake, encoded by WP_179386738.1.
- Glycylphenylalanine + H2O → Glycine + L-Phenylalanine in the cytosol. Hydrolysis of glycylphenylalanine (EC 3.4.11.2), encoded by WP_179386738.1.
- 6-Phospho-D-gluconate + H2O → D-Gluconate + Phosphate in the cytosol. Phosphogluconate phosphatase, encoded by I6I74_RS11150 [WP_179387565_1].
- D-Gluconate + Nicotinamide adenine dinucleotide ⇌ 5-Dehydro-D-gluconate + H+ + Nicotinamide adenine dinucleotide - reduced in the cytosol. 5-keto-D-gluconate 5-reductase, no gene assigned.
- GTP + H2O → 2-Amino-4-hydroxy-6-(erythro-1,2,3-trihydroxypropyl)dihydropteridine triphosphate + Formate + H+ in the cytosol. GTP cyclohydrolase I (EC 3.5.4.16), encoded by WP_005325658.1.
- GTP + 3 H2O → 2 5 Diamino 6 hydroxy 4 5 phosphoribosylamino pyrimidine + Formate + 2 H+ + Diphosphate in the cytosol. GTP cyclohydrolase II, encoded by WP_179386539.1.
- 2 5 Diamino 6 hydroxy 4 5 phosphoribosylamino pyrimidine + H2O + H+ → 5-Amino-6-(5'-phosphoribosylamino)uracil + Ammonium in the cytosol. Diaminohydroxyphosphoribosylaminopyrimidine deaminase, encoded by WP_179386541.1.
- GTP + 2 H2O → GMP + 2 H+ + 2 Phosphate in the cytosol. GTP diphosphohydrolase (EC 3.6.1.5), encoded by WP_179386576.1.
- GTP + H2O + H+ → Ammonium + XTP in the cytosol. GTP amine hydrolysis (spontaneous), spontaneous (no gene).
- CO2 + H2O ⇌ Carbonic acid in the cytosol. Carboxylic acid dissociation, encoded by WP_179386976.1.
- H+ + Bicarbonate ⇌ Carbonic acid in the cytosol. Carboxylic acid dissociation, spontaneous (no gene).
- H2O + L-Histidinol + 2 Nicotinamide adenine dinucleotide → 3 H+ + L-Histidine + 2 Nicotinamide adenine dinucleotide - reduced in the cytosol. Histidinol dehydrogenase (EC 1.1.1.23), encoded by WP_179386695.1.
- 3-Phosphohydroxypyruvate + H2O → Hydroxypyruvate + Phosphate in the cytosol. 3-phosphohydroxypyruvate phosphatase, encoded by WP_179387293.1.